Pathway figure: Unraveling the IGF System Interactome in Sarcomas Exploits Novel Therapeutic Options
Paper: Unraveling the IGF System Interactome in Sarcomas Exploits Novel Therapeutic Options. Caterina Mancarella, et al. Cells. 2021 Aug;10(8):2075. PMC8392407, F2
Candidate Homo sapiens genes, from OCR of the figure and alias matching: LATS1, LATS2, IGF1, MST1, IGF1R, TF, IGF2

Caption: Schematic representation of the functional interaction between the IGF system and the Hippo pathway in cancer. IGF1R might contribute to regulating the Hippo pathway favoring YAP expression and translocation into the nucleus. The IGF1/IGF1R/FAK/Akt/YAP signaling cascade, which promotes YAP nuclear accumulation and expression of its canonical targets, including Cyr61, is depicted. Conversely, the IGF1R inhibits MST1 expression and the downstream kinase LATS1/2 thereby blocking LATS1/2-driven YAP phosphorylation and degradation. Cyr61 drives mRNA expression of IGF1 and IGF1R but the mechanisms are still poorly defined. Biological responses evoked by the IGF/Hippo pathway in cancer are reported.
